MNXR196811: reaction in the MetaNetX namespace

Reaction: 3 D-glucose + (20S)-ginsenoside C-K = (20S)-ginsenoside Rb1 + 3 H2O
Mass and charge balanced.
Compounds:
- D-glucose (MNXM1364061; chebi:4167), C6H12O6, charge 0, SMILES OC[C@H]1OC(O)[C@H](O)[C@@H](O)[C@@H]1O
- (20S)-ginsenoside C-K (MNXM1368176; chebi:77146), C36H62O8, charge 0, SMILES CC(C)=CCC[C@](C)(O[C@@H]1O[C@H](CO)[C@@H](O)[C@H](O)[C@H]1O)[C@H]1CC[C@]2(C)[C@@H]1[C@H](O)C[C@@H]1[C@@]3(C)CC[C@H](O)C(C)(C)[C@@H]3CC[C@]12C
- (20S)-ginsenoside Rb1 (MNXM726318; chebi:67989), C54H92O23, charge 0, SMILES CC(C)=CCC[C@](C)(O[C@@H]1O[C@H](CO[C@@H]2O[C@H](CO)[C@@H](O)[C@H](O)[C@H]2O)[C@@H](O)[C@H](O)[C@H]1O)[C@H]1CC[C@]2(C)[C@@H]1[C@H](O)C[C@@H]1[C@@]3(C)CC[C@H](O[C@@H]4O[C@H](CO)[C@@H](O)[C@H](O)[C@H]4O[C@@H]4O[C@H](CO)[C@@H](O)[C@H](O)[C@H]4O)C(C)(C)[C@@H]3CC[C@]12C
- H2O (WATER; mnx:WATER), H2O, charge 0, SMILES [H]O[H]
EC numbers: 3.2.1.z

The same reaction in each source database:
- MetaCyc RXN-14599: ginsenoside Rb1 + 3 H2O => ginsenoside C-K + 3 D-glucopyranose
